Reaction: adenosine 3',5'-bisphosphate (MNXM1103458) + H(+) (MNXM1) + Heparan-Glc-N-3-6-trisulfate (MNXM731931) = 3'-phosphoadenylyl sulfate (MNXM1104555) + Heparan-GlcN-6-N-bisulfate (MNXM727174)
Mass and charge balanced.
Compounds:
- adenosine 3',5'-bisphosphate (MNXM1103458; chebi:58343), C10H11N5O10P2, charge -4, SMILES NC1=NC=NC2=C1N=CN2[C@@H]1O[C@H](COP(=O)([O-])[O-])[C@@H](OP(=O)([O-])[O-])[C@H]1O
- H(+) (MNXM1; mnx:PROTON), H, charge 1, SMILES [H+]
- Heparan-Glc-N-3-6-trisulfate (MNXM731931; seedM:cpd27231), C62H86NO76S7*3, charge -8, SMILES [*][NH2+][C@@H](CO[C@@H]1OC[C@@H](O[C@@H]2O[C@H](CO)[C@H](O)[C@H](O[C@@H]3O[C@H](CO)[C@H](O)[C@H](O[C@@H]4O[C@H](C(=O)[O-])[C@@H](O[C@H]5O[C@H](COS(=O)(=O)[O-])[C@@H](O[C@H]6O[C@@H](C(=O)O)[C@@H](O[C@H]7O[C@H](COS(=O)(=O)[O-])[C@@H](O[C@H]8O[C@H](C(=O)O)[C@@H](O[C@H]9O[C@H](COS(=O)(=O)[O-])[C@@H](O[C@H]%10O[C@@H](C(=O)[O-])[C@@H](O[*])[C@H](O)[C@H]%10O)[C@H](OS(=O)(=O)[O-])[C@H]9OS(=O)(=O)[O-])[C@H](O)[C@H]8O)[C@H](O)[C@H]7OS(=O)(=O)[O-])[C@H](O)[C@H]6O)[C@H](O)[C@H]5OS(=O)(=O)[O-])[C@H](O)[C@H]4O)[C@H]3O)[C@H]2O)[C@H](O)[C@H]1O)C([*])=O
- 3'-phosphoadenylyl sulfate (MNXM1104555; chebi:58339), C10H11N5O13P2S, charge -4, SMILES NC1=NC=NC2=C1N=CN2[C@@H]1O[C@H](COP(=O)([O-])OS(=O)(=O)[O-])[C@@H](OP(=O)([O-])[O-])[C@H]1O
- Heparan-GlcN-6-N-bisulfate (MNXM727174; seedM:cpd27232), C62H87NO73S6*3, charge -7, SMILES [*][NH2+][C@@H](CO[C@@H]1OC[C@@H](O[C@@H]2O[C@H](CO)[C@H](O)[C@H](O[C@@H]3O[C@H](CO)[C@H](O)[C@H](O[C@@H]4O[C@H](C(=O)[O-])[C@@H](O[C@H]5O[C@H](COS(=O)(=O)[O-])[C@@H](O[C@H]6O[C@@H](C(=O)O)[C@@H](O[C@H]7O[C@H](COS(=O)(=O)[O-])[C@@H](O[C@H]8O[C@H](C(=O)O)[C@@H](O[C@H]9O[C@H](COS(=O)(=O)[O-])[C@@H](O[C@H]%10O[C@@H](C(=O)[O-])[C@@H](O[*])[C@H](O)[C@H]%10O)[C@H](O)[C@H]9OS(=O)(=O)[O-])[C@H](O)[C@H]8O)[C@H](O)[C@H]7OS(=O)(=O)[O-])[C@H](O)[C@H]6O)[C@H](O)[C@H]5OS(=O)(=O)[O-])[C@H](O)[C@H]4O)[C@H]3O)[C@H]2O)[C@H](O)[C@H]1O)C([*])=O

The same reaction in each source database:
- ModelSEED: 3-phosphoadenylylsulfate + Heparan-GlcN-6-N-bisulfate = Adenosine 3-5-bisphosphate + H+ + Heparan-Glc-N-3-6-trisulfate

Names: RXN-11563.c; RXN-11563.g
EC numbers: 2.8.2.-
Source identifiers: ModelSEED rxn21951, ModelSEED rxn21952
MetaNetX MNXR176093
